One subsystem of iEC1368_DH5a, a genome-scale metabolic model of Escherichia coli DH5[alpha]: 1 reaction and 1 gene.
The model file names no subsystems; reactions are grouped by the subsystem or pathway that their identifiers have in BiGG, VMH, KEGG or MetaCyc, so a group may be only a fragment of its pathway.

1. Superoxide dismutase, EC 1.15.1.1
   2 H+ + 2 Superoxide anion → Hydrogen peroxide + O2  (periplasm)
   Genes: SodC Closed in the default model.

Subsystem: superoxide radicals degradation